Pathway figure: CD38 on Multiple Myeloma and NK Cells by Monoclonal Antibodies
Paper: Regulation of CD38 on Multiple Myeloma and NK Cells by Monoclonal Antibodies. Hao-Tian Wu, et al. Int J Biol Sci. 2022;18(5):1974-1988. PMC8935232, F2
Possible Mus musculus genes, matched automatically to the figure's text: Cd38, Fasl, Fas

Caption: Schematic mechanism representation of cytolytic functions in NK cells. a) NK cells kill MM cells through perforin and granzymes release, death receptors activation and ADCC. The perforin and granzymes induce apoptotic cell death by different pathways, such as caspases-3/7 activation, cytochrome C release from mitochondria and IL-1β regulation by caspase-1. Another mechanism involves activating death receptors of TNFR superfamily expressed on target cells, which binds procaspase-8 after activation of their ligands on NK cells, allowing its activation and triggering apoptotic pathways. ADCC is another pathway to kill the target cells, especially when patients receive specific mAbs treatment. b) The cytotoxicity is dependent on the expression of activating and inhibitory receptors on NK cell membrane. They are engaged by specific ligands on target cells. The inhibitory ligands HLA-I are widely expressed on most healthy cells and the he inhibitory signal predominate the response in a healthy cell with a low quantity of activating ligands, blocking cell lysis. However, MM cells often downregulate HLA-I and allow effector NK cells to be activated by ITAMs in their cytoplasmic domains, resulting in the production of cytokines, granzyme B, and perforins and leading to tumor cell killing. Also, a strong capacity of ADCC is able to overcome these inhibitory signals.
